Pathway figure: An example of positive and negative regulation of the Ifn-signalling pathway
Paper: Transcriptome Analysis of the Interferon-Signature Defining the Autoimmune Process of Sjögren’s Syndrome. A. B. Peck, et al. Scand J Immunol. ;76(3):237-245. PMC4408865, F1
Possible Homo sapiens genes, matched automatically to the figure's text: TLR4, IFNR, MAL, MYD88, TYK2, JAK1, TLR3, TRAF6, SOCS1, STAT1, STAT2, TRIM8, IRF9, IRF3, IRF8, TRIM21
Possible Mus musculus genes, matched automatically to the figure's text: Tlr4, Mal, Myd88, Tyk2, Jak1, Tlr3, Traf6, Socs1, Stat1, Stat2, Trim8, Irf9, Irf3, Irf8, Trim21

Caption: An example of positive and negative regulation of the Ifn-signalling pathway. Activation of toll-like receptors, Tlr3 and Tlr4, results in the well-described cytokine storm of SS and SjS, including the synthesis of type 1 interferons. Signal transduction following activation of the Ifnα/β receptor involves the Jak /Tyk-Stat1 /Stat2 pathway. Irf9 acts as a transcription factor that is involved in the activation of Trim molecules, many of which are known to interact at multiple points of viral infections as antimicrobial factors. A major regulator of the Infαβ signalling pathway is Socs, a molecule that interferes with the activation loop of Jak kinase, thereby preventing phosphorylation of Stat molecules. Trim8 functions as an inhibitor of Socs1, promoting continuation of Ifn signalling. Similarly, Trim21 stabilizes the function of Irf3 through blocking its interaction with Pin1, thereby promoting Ifn signalling.
